MNXR188093: D-glucosamine transport via PEP:Pyr PTS

Reaction: alpha-D-glucosamine 6-phosphate [side 1] + pyruvate [side 1] = beta-D-glucosamine [side 2] + H(+) [side 1] + phosphoenolpyruvate [side 1]
Mass and charge balanced. Transport between compartments.

The same reaction in each source database:
- BiGG GAMpts (D-glucosamine transport via PEP:Pyr PTS): D-Glucosamine 6-phosphate [cytosol] + Pyruvate [cytosol] = Phosphoenolpyruvate [cytosol] + D-Glucosamine [extracellular]
- BiGG GAMptspp (D-glucosamine transport via PEP:Pyr PTS (periplasm)): D-Glucosamine 6-phosphate [cytosol] + Pyruvate [cytosol] = Phosphoenolpyruvate [cytosol] + D-Glucosamine [periplasm]
- ModelSEED rxn05569 (D-glucosamine transport via PEP:Pyr PTS; GAMpts; TRANS-RXN-167A.cp; mannose-specific PTS system component IIAB; mannose-specific PTS system component IIC; mannose-specific PTS system component IID): Phosphoenolpyruvate [inside] + GLUM [outside] = Pyruvate [inside] + D-Glucosamine phosphate [inside]
- ModelSEED rxn08592 (D-glucosamine transport via PEP:Pyr PTS (periplasm); D-glucosamine transport via PEP:Pyr PTS; GAMptspp; TRANS-RXN-167A.cp; mannose-specific PTS system component IIAB; mannose-specific PTS system component IIC; mannose-specific PTS system component IID): Phosphoenolpyruvate [inside] + GLUM [outside] = Pyruvate [inside] + D-Glucosamine phosphate [inside]
- ModelSEED rxn27345 (TRANS-RXN-167A.cp; D-glucosamine transport via PEP:Pyr PTS; mannose-specific PTS system component IIAB; mannose-specific PTS system component IIC; mannose-specific PTS system component IID): Phosphoenolpyruvate [inside] + GLUM [outside] = Pyruvate [inside] + D-Glucosamine phosphate [inside]
- VMH GAMpts: Phosphoenolpyruvate [cytosol] + D-Glucosamine [extracellular] => Pyruvate [cytosol] + D-Glucosamine 6-phosphate [cytosol]
- VMH GAMptspp: Phosphoenolpyruvate [cytosol] + D-Glucosamine [periplasm] => Pyruvate [cytosol] + D-Glucosamine 6-phosphate [cytosol]
